Members of one enzyme class:

- Transferred entry: 1.1.9.1 (alcohol dehydrogenase (azurin))
- glucose-6-phosphate dehydrogenase (coenzyme-F420). oxidized coenzyme F420-(gamma-L-Glu)(n) + D-glucose 6-phosphate + H(+) = 6-phospho-D-glucono-1,5-lactone + reduced coenzyme F420-(gamma-L-Glu)(n)
- decaprenylphospho-beta-D-ribofuranose 2-dehydrogenase. trans,octa-cis-decaprenylphospho-beta-D-ribofuranose + FAD + H(+) = trans,octa-cis-decaprenylphospho-beta-D-erythro-pentofuranosid-2-ulose + FADH2
- F420H2:quinone oxidoreductase. oxidized coenzyme F420-(gamma-L-Glu)(n) + a quinol + H(+) = reduced coenzyme F420-(gamma-L-Glu)(n) + a quinone
- secondary-alcohol dehydrogenase (coenzyme-F420). a secondary alcohol + oxidized coenzyme F420-(gamma-L-Glu)(n) + H(+) = a ketone + reduced coenzyme F420-(gamma-L-Glu)(n)
- ribonucleoside-triphosphate reductase (formate). a ribonucleoside 5'-triphosphate + formate + H(+) = a 2'-deoxyribonucleoside 5'-triphosphate + CO2 + H2O
- serine-type anaerobic sulfatase-maturating enzyme. L-seryl-[sulfatase] + S-adenosyl-L-methionine = 3-oxo-L-alanyl-[sulfatase] + 5'-deoxyadenosine + L-methionine + H(+)

These make up enzyme class EC 1.1.98.-: Oxidoreductases > Acting on the CH-OH group of donors > With other, known, acceptors.
